Reaction: Phenylpyruvate <-> Enol-Phenylpyruvate (SABIO-RK)

Bacillus subtilis: 2-hydroxymuconate tautomerase (EC 5.3.2.6), ywhB (P70994). Source: Kinetic and stereochemical analysis of YwhB, a 4-oxalocrotonate tautomerase homologue in Bacillus subtilis: mechanistic implications for the YwhB- and 4-oxalocrotonate tautomerase-catalyzed reactions (PMID 17902707).
  - Enol-Phenylpyruvate => Phenylpyruvate; rate law Michaelis-Menten; recombinant; pH 7.3, 23 °C; Km(Enol-Phenylpyruvate) 0.0003 ± 6e-05 M, kcat 125 ± 18 s^-1, concentration(unknown compound) 0.104 mg/ml, kcat/Km(Enol-Phenylpyruvate) 4.2e+05 ± 8e+04 M^-1 s^-1
  - Enol-Phenylpyruvate => Phenylpyruvate
Bos taurus: phenylpyruvate tautomerase (EC 5.3.2.1), MIF (P80177). Source: The macrophage migration inhibitory factor MIF is a phenylpyruvate tautomerase (PMID 9395080).
  - Phenylpyruvate => Enol-Phenylpyruvate; tissue lens; pH 6.2, 25 °C; kcat/Km(Phenylpyruvate) 1.3e+05 M^-1 s^-1, Vmax 0.065 mol s^-1 g^-1, Km(Phenylpyruvate) 0.006 M
Escherichia coli: Interconverting keto- and enol- groups (EC 5.3.2), pptA (P31992). Source: The crystal structure of YdcE, a 4-oxalocrotonate tautomerase homologue from Escherichia coli, confirms the structural basis for oligomer diversity (PMID 12356301).
  - Enol-Phenylpyruvate => Phenylpyruvate; inhibited by 2-Fluoro-4-hydroxycinnamate; rate law Competitive inhibition; recombinant; pH 7.3, 23 °C; concentration(2-Fluoro-4-hydroxycinnamate) 0 to 0.00012 M, Ki(2-Fluoro-4-hydroxycinnamate) 0.00023 ± 2e-05 M, concentration(Enol-Phenylpyruvate) 1e-05 to 0.00015 M
  - Enol-Phenylpyruvate => Phenylpyruvate; recombinant; pH 7.3, 23 °C; Km(Enol-Phenylpyruvate) 0.000205 ± 2e-05 M, kcat 25 ± 2 s^-1, kcat/Km(Enol-Phenylpyruvate) 1.2e+05 M^-1 s^-1
  - Enol-Phenylpyruvate => Phenylpyruvate; inhibited by HEPES; rate law Competitive inhibition; recombinant; pH 7.3, 23 °C; concentration(Enol-Phenylpyruvate) 1e-05 to 0.00015 M, concentration(HEPES) 0 to 0.04 M, Ki(HEPES) 0.0139 ± 0.0022 M
  - Enol-Phenylpyruvate => Phenylpyruvate; inhibited by Benzoate; rate law Competitive inhibition; recombinant; pH 7.3, 23 °C; concentration(Benzoate) 0 to 0.01 M, Ki(Benzoate) 0.0033 ± 0.0004 M, concentration(Enol-Phenylpyruvate) 1e-05 to 0.00015 M